CCNT1+CDK9
Organism: Homo sapiens
Identifier: complex of O60563_P50750

Regulation collected from pathway and interaction resources:
- AFF2 (AF4/FMR2 family member 2) activates CCNT1+CDK9 [SIGNOR; PMID 17135274]
- BRD4 (Bromodomain-containing protein 4) activates CCNT1+CDK9 [SIGNOR; PMID 16109377]
- HEXIM1 (Protein HEXIM1) inhibits CCNT1+CDK9 [SIGNOR; PMID 18371977]
- LARP7 (La-related protein 7) inhibits CCNT1+CDK9 [SIGNOR; PMID 30824372]
- MEPCE (7SK snRNA methylphosphate capping enzyme) inhibits CCNT1+CDK9 [SIGNOR; PMID 32048991]
- RBM7 (RNA-binding protein 7) activates CCNT1+CDK9 [SIGNOR; PMID 30824372]

Intercellular roles and location: intracellular